Organism: Homo sapiens

Regulation collected from pathway and interaction resources:
1. Binding partners, no direction known: [this gene product] [HINT, HPRD; PMID 12473676]

Intercellular roles and location: extracellular, intracellular, receptor, secreted

Target: CNDP1
Identifier: Q96KN2
Protein name: Beta-Ala-His dipeptidase